CDC42EP2 (CDC42 effector protein (Rho GTPase binding) 2)
Signalling relations curated in SPIKE. Organism: Homo sapiens.

Member of: BORG (family)
Interacts with: CDC42 (Y2H) [PMID 20936779]